alpha-D-GlcNAc-(1->4)-alpha-L-Rha-(1->3)-alpha-D-GlcNAc-PP-undecaprenol (cpd47466) in ModelSEED biochemistry

formula C77H126N2O21P2, charge -2, mass 1477.791; SMILES CC(=O)N[C@H]1[C@@H](O[C@@H]2[C@@H](O)[C@@H](O)[C@H](O[C@H]3[C@H](O)[C@@H](CO)O[C@H](OP(=O)([O-])OP(=O)([O-])OC/C=C(/C)CC/C=C(/C)CC/C=C(/C)CC/C=C(/C)CC/C=C(/C)CC/C=C(/C)CC/C=C(/C)CC/C=C(/C)CC/C=C(\C)CC/C=C(\C)CCC=C(C)C)[C@@H]3NC(C)=O)O[C@H]2C)O[C@H](CO)[C@@H](O)[C@@H]1O; InChIKey HEAUIDKMNWGNFQ-WSWMWAMBSA-L

Synonyms: N-acetyl-alpha-D-glucosaminyl-(1->4)-alpha-L-rhamnopyranosyl-(1->3)-N-acetyl-alpha-D-glucosaminyl-diphospho-ditrans,octacis-undecaprenol

MetaCyc CPD-23854

Formed in:
- UDP-N-acetylglucosamine + alpha-L-Rha-(1->3)-alpha-D-GlcNAc-PP-Und <=> UDP + H+ + alpha-D-GlcNAc-(1->4)-alpha-L-Rha-(1->3)-alpha-D-GlcNAc-PP-undecaprenol (rxn58980)
Consumed in:
- UDP-D-galactopyranose + alpha-D-GlcNAc-(1->4)-alpha-L-Rha-(1->3)-alpha-D-GlcNAc-PP-undecaprenol <=> UDP + H+ + beta-D-Gal-(1->3)-alpha-D-GlcNAc-(1->4)-alpha-L-Rha-(1->3)-alpha-D-GlcNAc-PP-undecaprenol (rxn59934)